# NR5A1 (nuclear receptor subfamily 5 group A member 1)

Organism: Homo sapiens
Source: CollecTRI2
Regulator class: DNA-binding transcription factor
Content: signed links from curated resources and from text mining of abstracts (ExTRI2); counts in brackets are statements of an increase or a decrease

Activated targets (83):
- A2M (alpha-2-macroglobulin): ExTRI2; PMID 9731707
- AKR1B10 (aldo-keto reductase family 1 member B10): ExTRI2, NTNU Curated (3 up, 0 down); PMID 11145742, 12697720, 16439455, 14605009
- AKR1C1 (aldo-keto reductase family 1 member C1): ExTRI2; PMID 33609691
- ALAS1 (5'-aminolevulinate synthase 1): ExTRI2 (3 up, 0 down); PMID 25463758, 23024262
- AMH (anti-Mullerian hormone): ExTRI2, TRRUST, TFactS, NTNU Curated, DoRothEA_A (30 up, 4 down); PMID 21220346, 10446911, 9774680, 10677509, 12907682, 15829514, 12917325, 13678390 and 20 more
- AMHR2 (anti-Mullerian hormone receptor type 2): ExTRI2, TFactS, GEREDB, DoRothEA_A (5 up, 0 down); PMID 12724325, 14656482
- ATF3 (activating transcription factor 3): ExTRI2 (5 up, 0 down); PMID 32093223
- BAX (BCL2 associated X, apoptosis regulator): ExTRI2; PMID 30562606
- BDNF (brain derived neurotrophic factor): ExTRI2 (2 up, 0 down); PMID 16917842, 25122490, 21994261
- C1S (complement C1s): ExTRI2; PMID 12130578
- CASP3 (caspase 3): ExTRI2; PMID 30562606
- CBLN1 (cerebellin 1 precursor): ExTRI2; PMID 18436715
- CDK18 (cyclin dependent kinase 18): ExTRI2; PMID 35260162
- CDK9 (cyclin dependent kinase 9): ExTRI2; PMID 35260162
- CGA (glycoprotein hormones, alpha polypeptide): ExTRI2, NTNU Curated (8 up, 0 down); PMID 12920232, 12193378, 14596681, 21108604
- CITED2 (Cbp/p300 interacting transactivator with ED-rich tail 2): ExTRI2, TRRUST; PMID 18984668
- CNR1 (cannabinoid receptor 1): ExTRI2, GEREDB; PMID 18511494
- CYP11A1 (cytochrome P450 family 11 subfamily A member 1): ExTRI2, TRRUST, TFactS, NTNU Curated, DoRothEA_A (38 up, 0 down); PMID 11057754, 23530236, 8026494, 12101186, 11427738, 27455990, 9029712, 17218410 and 30 more
- CYP11B1 (cytochrome P450 family 11 subfamily B member 1): ExTRI2, TRRUST, TFactS, DoRothEA_A (5 up, 0 down); PMID 11014212, 11932209, 7798178, 15261303, 8058072, 12208674
- CYP17A1 (cytochrome P450 family 17 subfamily A member 1): ExTRI2, TRRUST, TFactS, NTNU Curated, DoRothEA_A (32 up, 2 down); PMID 17786540, 17664281, 21467194, 23530236, 9178749, 9029713, 20207836, 8825555 and 22 more
- CYP19A1 (cytochrome P450 family 19 subfamily A member 1): ExTRI2, HTRI, TRRUST, TFactS, SIGNOR, NTNU Curated, DoRothEA_A (46 up, 8 down); PMID 7768959, 12213901, 21087664, 22427816, 19237537, 19022561, 9973254, 8395654 and 39 more
- CYP1B1 (cytochrome P450 family 1 subfamily B member 1): ExTRI2; PMID 15523052, 16567417
- CYP21A2 (cytochrome P450 family 21 subfamily A member 2): ExTRI2, TFactS, DoRothEA_A (8 up, 0 down); PMID 15261303, 17666484, 11463852, 8413309, 17213386, 7476982
- CYP26B1 (cytochrome P450 family 26 subfamily B member 1): ExTRI2; PMID 32497285, 30991836
- DGKQ (diacylglycerol kinase theta): ExTRI2, GOA, NTNU Curated (6 up, 0 down); PMID 23610160
- DLK1 (delta like non-canonical Notch ligand 1): ExTRI2; PMID 30562606, 12130578
- DNAH8 (dynein axonemal heavy chain 8): ExTRI2; PMID 19692572
- EHD3 (EH domain containing 3): ExTRI2 (3 up, 0 down); PMID 33964295
- EREG (epiregulin): ExTRI2; PMID 10949085
- ETNK2 (ethanolamine kinase 2): ExTRI2; PMID 35260162
- FDX1 (ferredoxin 1): ExTRI2; PMID 32497285, 23435367
- FSHB (follicle stimulating hormone subunit beta): ExTRI2, NTNU Curated (7 up, 0 down); PMID 12730328, 33009549, 23536856, 11738791, 7958897, 37812459
- FSHR (follicle stimulating hormone receptor): ExTRI2, TRRUST, TFactS, NTNU Curated (9 up, 0 down); PMID 11328853, 12021044, 11145741, 23358192
- GNRHR (gonadotropin releasing hormone receptor): ExTRI2, TFactS (9 up, 0 down); PMID 17293441, 9002645, 16613990, 10342829, 12697703, 10194763, 25556311
- GNRHR2 (gonadotropin releasing hormone receptor 2 (pseudogene)): ExTRI2 (2 up, 0 down); PMID 30930217
- GREM1 (gremlin 1, DAN family BMP antagonist): ExTRI2; PMID 36613635
- HES3 (hes family bHLH transcription factor 3): ExTRI2 (2 up, 0 down); PMID 18162467
- HSD17B1 (hydroxysteroid 17-beta dehydrogenase 1): ExTRI2 (2 up, 0 down); PMID 37726790, 12770728
- HSD17B4 (hydroxysteroid 17-beta dehydrogenase 4): ExTRI2; PMID 25111584
- HSD3B1 (hydroxy-delta-5-steroid dehydrogenase, 3 beta- and steroid delta-isomerase 1): ExTRI2, TRRUST (4 up, 0 down); PMID 23530236, 32497285, 37393747, 30821590, 10221587, 9065466, 21111771, 22615892 and 1 more
- HSD3B2 (hydroxy-delta-5-steroid dehydrogenase, 3 beta- and steroid delta-isomerase 2): ExTRI2, TRRUST, TFactS, SIGNOR, DoRothEA_A (7 up, 0 down); PMID 19022561, 15632317, 15615861, 37726790, 9065466, 12208674
- INHA (inhibin subunit alpha): ExTRI2, TFactS (8 up, 0 down); PMID 12732619, 12861022, 16423880, 23326390, 37726790, 16537928
- INSL3 (insulin like 3): ExTRI2, TRRUST (7 up, 0 down); PMID 23530236, 9605933, 24780841, 16237153, 11861512, 10650968
- LEPR (leptin receptor): ExTRI2; PMID 21636788
- LHB (luteinizing hormone subunit beta): ExTRI2, TRRUST, TFactS, NTNU Curated, DoRothEA_A (12 up, 3 down); PMID 10319325, 11518799, 8631889, 11328853, 12700240, 22865884, 19106225, 19106114 and 6 more
- LHCGR (luteinizing hormone/choriogonadotropin receptor): ExTRI2; PMID 23754802, 11145595
- LHX3 (LIM homeobox 3): ExTRI2; PMID 24100213
- LIPA (lipase A, lysosomal acid type): ExTRI2, NTNU Curated; PMID 21081692, 26122391
- LIPE (lipase E, hormone sensitive type): ExTRI2 (5 up, 0 down); PMID 21081692, 26122391
- MAMLD1 (mastermind like domain containing 1): ExTRI2; PMID 27490115, 23044878, 19339788, 18987498
- MC2R (melanocortin 2 receptor): ExTRI2, HTRI, TRRUST, TFactS, GEREDB, NTNU Curated, Pavlidis2021, DoRothEA_A (19 up, 1 down); PMID 10811295, 20650879, 17082260, 10770490, 9636648, 10082650, 15261303, 12851310 and 7 more
- MCL1 (MCL1 apoptosis regulator, BCL2 family member): ExTRI2 (2 up, 0 down); PMID 33203722
- NPC1 (NPC intracellular cholesterol transporter 1): ExTRI2; PMID 12554781
- NR0B1 (nuclear receptor subfamily 0 group B member 1): ExTRI2, TRRUST, TFactS, DoRothEA_A (22 up, 0 down); PMID 11990799, 7677767, 20937355, 9658405, 10446902, 11923472, 9232190, 16857744 and 8 more
- NR0B2 (nuclear receptor subfamily 0 group B member 2): ExTRI2, TFactS, NTNU Curated (10 up, 0 down); PMID 14627819, 36613635, 10409629
- OXT (oxytocin/neurophysin I prepropeptide): TFactS, GEREDB, NTNU Curated; PMID 8108428, 9607816
- PBX1 (PBX homeobox 1): ExTRI2, TRRUST, Pavlidis2021 (5 up, 0 down); PMID 18984668, 17082260
- PIK3C2G (phosphatidylinositol-4-phosphate 3-kinase catalytic subunit type 2 gamma): ExTRI2; PMID 35260162
- POU5F1 (POU class 5 homeobox 1): ExTRI2, TRRUST, TFactS, GEREDB, NTNU Curated, DoRothEA_A (5 up, 0 down); PMID 17226773, 10692469
- PPARGC1A (PPARG coactivator 1 alpha): ExTRI2; PMID 27874828
- PRLR (prolactin receptor): ExTRI2, TFactS, GEREDB (3 up, 0 down); PMID 9607816, 9162060
- PROK1 (prokineticin 1): ExTRI2; PMID 12746324
- RAD54L2 (RAD54 like 2): ExTRI2; PMID 19692572
- RBP4 (retinol binding protein 4): ExTRI2, GOA (3 up, 0 down); PMID 29558965
- RLF (RLF zinc finger): NTNU Curated; PMID 11861512
- SCARB1 (scavenger receptor class B member 1): ExTRI2, TFactS (6 up, 0 down); PMID 10579331, 9407090, 10478838, 21111771, 37029531
- SCP2 (sterol carrier protein 2): ExTRI2; PMID 17434450
- SGCZ (sarcoglycan zeta): ExTRI2 (2 up, 0 down); PMID 22593182
- SOX9 (SRY-box transcription factor 9): ExTRI2, Pavlidis2021 (8 up, 2 down); PMID 18454134, 16023192, 38078651, 30067310, 21412441, 34112222, 22294746, 20005972 and 2 more
- SPP1 (secreted phosphoprotein 1): ExTRI2; PMID 36613635
- SQLE (squalene epoxidase): ExTRI2; PMID 28063793
- SREBF1 (sterol regulatory element binding transcription factor 1): GOA; PMID 23610160
- SRY (sex determining region Y): ExTRI2, TRRUST, TFactS, DoRothEA_A (5 up, 1 down); PMID 11207191, 33724412
- STAR (steroidogenic acute regulatory protein): ExTRI2, TRRUST, TFactS, SIGNOR, NTNU Curated, Pavlidis2021, DoRothEA_A (68 up, 3 down); PMID 19022561, 22427816, 10919277, 11111087, 15129808, 16439455, 23530236, 11250933 and 62 more
- STARD7 (StAR related lipid transfer domain containing 7): ExTRI2, TRRUST (4 up, 0 down); PMID 21622533
- SULT2A1 (sulfotransferase family 2A member 1): ExTRI2 (4 up, 0 down); PMID 15388788, 16469813, 15878968
- TBXA2R (thromboxane A2 receptor): ExTRI2; PMID 15233797
- TES (testin LIM domain protein): ExTRI2, NTNU Curated (3 up, 0 down); PMID 21412441, 12606342, 22294746
- TGFBR3L (transforming growth factor beta receptor 3 like): ExTRI2 (2 up, 0 down); PMID 36613635, 35957608
- TLX1 (T cell leukemia homeobox 1): ExTRI2 (3 up, 0 down); PMID 38128121, 24905461
- TNFSF11 (TNF superfamily member 11): ExTRI2; PMID 22628292
- VAV2 (vav guanine nucleotide exchange factor 2): ExTRI2; PMID 28270555, 28911143
- VNN1 (vanin 1): ExTRI2, Pavlidis2021 (3 up, 0 down); PMID 15590666

Repressed targets (21):
- ADCY4 (adenylate cyclase 4): ExTRI2, NTNU Curated (0 up, 3 down); PMID 18388192
- ADIPOQ (adiponectin, C1Q and collagen domain containing): ExTRI2; PMID 30562606
- BCL2 (BCL2 apoptosis regulator): ExTRI2; PMID 30562606
- CCN3 (cellular communication network factor 3): ExTRI2, TRRUST (0 up, 2 down); PMID 17566092
- CTNNB1 (catenin beta 1): ExTRI2; PMID 25421435
- CYP11B2 (cytochrome P450 family 11 subfamily B member 2): ExTRI2, TRRUST, SIGNOR, DoRothEA_A (1 up, 8 down); PMID 21169726, 11932209, 15666827, 18974272, 11116113, 21546879, 14645496
- FGB (fibrinogen beta chain): ExTRI2; PMID 20546675
- HDAC2 (histone deacetylase 2): ExTRI2; PMID 30821590
- HES1 (hes family bHLH transcription factor 1): ExTRI2; PMID 28140690
- HEYL (hes related family bHLH transcription factor with YRPW motif like): ExTRI2; PMID 28140690
- KISS1 (KiSS-1 metastasis suppressor): ExTRI2; PMID 26138474, 24130552, 30776325
- LEP (leptin): ExTRI2; PMID 30562606
- NOTCH2 (notch receptor 2): ExTRI2; PMID 30877223
- NR5A2 (nuclear receptor subfamily 5 group A member 2): ExTRI2 (2 up, 1 down); PMID 23471216, 15613430, 10419009
- POMC (proopiomelanocortin): ExTRI2 (1 up, 3 down); PMID 11796523, 11196480, 11796516
- PPARG (peroxisome proliferator activated receptor gamma): ExTRI2; PMID 30562606
- PRKAA2 (protein kinase AMP-activated catalytic subunit alpha 2): ExTRI2; PMID 30562606
- PRKDC (protein kinase, DNA-activated, catalytic subunit): ExTRI2; PMID 25421435
- SMAD3 (SMAD family member 3): ExTRI2; PMID 32075111
- TGFBR2 (transforming growth factor beta receptor 2): ExTRI2 (0 up, 2 down); PMID 32075111
- TSPO (translocator protein): ExTRI2 (1 up, 1 down); PMID 26039990, 30343141

Targets with no sign in the literature, given a positive sign by the database's default rules (34):
- SOAT1 (sterol O-acyltransferase 1): ExTRI2; PMID 21239516
- DEFB104A (defensin beta 104A): ExTRI2; PMID 20089386
- CDKN1A (cyclin dependent kinase inhibitor 1A): ExTRI2; PMID 24113592
- FOXL2 (forkhead box L2): ExTRI2; PMID 35277652
- CYP2B6 (cytochrome P450 family 2 subfamily B member 6): TRRUST, NTNU Curated; PMID 7789992, 9973254
- DNM2 (dynamin 2): ExTRI2; PMID 34914359
- NOS3 (nitric oxide synthase 3): ExTRI2; PMID 26151745
- C4A (complement C4A (Chido/Rodgers blood group)): ExTRI2; PMID 8589688
- MC3R (melanocortin 3 receptor): ExTRI2; PMID 21984834
- CYB5A (cytochrome b5 type A): ExTRI2, NTNU Curated; PMID 15831526, 11091002
- NOS1 (nitric oxide synthase 1): ExTRI2; PMID 12456803
- HSD17B11 (hydroxysteroid 17-beta dehydrogenase 11): ExTRI2; PMID 12697717
- GRIN2C (glutamate ionotropic receptor NMDA type subunit 2C): ExTRI2, NTNU Curated; PMID 10336677
- LTF (lactotransferrin): GEREDB; PMID 11756570
- SF1 (splicing factor 1): ExTRI2; PMID 16705164, 20962249
- TNF (tumor necrosis factor): ExTRI2; PMID 35130279
- GDF9 (growth differentiation factor 9): ExTRI2; PMID 29275294
- PNRC1 (proline rich nuclear receptor coactivator 1): TRRUST; PMID 10894149
- CYP4F3 (cytochrome P450 family 4 subfamily F member 3): ExTRI2; PMID 12145340
- GATA4 (GATA binding protein 4): ExTRI2; PMID 18391535
- MMD2 (monocyte to macrophage differentiation associated 2): ExTRI2; PMID 35306493
- IGHG3 (immunoglobulin heavy constant gamma 3 (G3m marker)): ExTRI2; PMID 102513
- AGT (angiotensinogen): ExTRI2; PMID 21169726
- ANGPT2 (angiopoietin 2): ExTRI2; PMID 21163858
- FDXR (ferredoxin reductase): ExTRI2; PMID 25463758
- KLK3 (kallikrein related peptidase 3): ExTRI2; PMID 19410434
- PGR (progesterone receptor): ExTRI2; PMID 30776325
- MGARP (mitochondria localized glutamic acid rich protein): ExTRI2; PMID 30271905
- SCARA5 (scavenger receptor class A member 5): ExTRI2; PMID 36114074
- SIM2 (SIM bHLH transcription factor 2): ExTRI2; PMID 32338596
- ISL1 (ISL LIM homeobox 1): ExTRI2; PMID 15307147
- AKR1B1 (aldo-keto reductase family 1 member B): ExTRI2; PMID 12697720
- NKX2-1 (NK2 homeobox 1): ExTRI2; PMID 15307147
- MDM2 (MDM2 proto-oncogene): ExTRI2; PMID 30872705
